Organism: Salmonella paratyphi B (strain ATCC BAA-1250 / SPB7)

Sub-pathway: N-acetyl-alpha-D-glucosamine 1-phosphate from alpha-D-glucosamine 6-phosphate (route II)
Step 2 of 2: Bifunctional protein GlmU, gene glmU (SPAB_04803), UniProt A9MXA3, EC 2.7.7.23, 2.3.1.157
  alpha-D-glucosamine 1-phosphate + acetyl-CoA = N-acetyl-alpha-D-glucosamine 1-phosphate + CoA + H(+) [RHEA:13725]
  N-acetyl-alpha-D-glucosamine 1-phosphate + UTP + H(+) = UDP-N-acetyl-alpha-D-glucosamine + diphosphate [RHEA:13509]
  Cofactors: Mg(2+)
  Location: Cytoplasm
  Function: Catalyzes the last two sequential reactions in the de novo biosynthetic pathway for UDP-N-acetylglucosamine (UDP-GlcNAc). The C-terminal domain catalyzes the transfer of acetyl group from acetyl coenzyme A to glucosamine-1-phosphate (GlcN-1-P) to produce N-acetylglucosamine-1-phosphate (GlcNAc-1-P), which is converted into UDP-GlcNAc by the transfer of uridine 5-monophosphate (from uridine 5-triphosphate), a reaction catalyzed by the N-terminal domain.
  Evidence for the pathway: by sequence model

Sub-pathway: UDP-N-acetyl-alpha-D-glucosamine from N-acetyl-alpha-D-glucosamine 1-phosphate
Step 1 of 1: Bifunctional protein GlmU, gene glmU (SPAB_04803), UniProt A9MXA3, EC 2.7.7.23, 2.3.1.157
  alpha-D-glucosamine 1-phosphate + acetyl-CoA = N-acetyl-alpha-D-glucosamine 1-phosphate + CoA + H(+) [RHEA:13725]
  N-acetyl-alpha-D-glucosamine 1-phosphate + UTP + H(+) = UDP-N-acetyl-alpha-D-glucosamine + diphosphate [RHEA:13509]
  Cofactors: Mg(2+)
  Location: Cytoplasm
  Function: Catalyzes the last two sequential reactions in the de novo biosynthetic pathway for UDP-N-acetylglucosamine (UDP-GlcNAc). The C-terminal domain catalyzes the transfer of acetyl group from acetyl coenzyme A to glucosamine-1-phosphate (GlcN-1-P) to produce N-acetylglucosamine-1-phosphate (GlcNAc-1-P), which is converted into UDP-GlcNAc by the transfer of uridine 5-monophosphate (from uridine 5-triphosphate), a reaction catalyzed by the N-terminal domain.
  Evidence for the pathway: by sequence model

Pathway: UDP-N-acetyl-alpha-D-glucosamine biosynthesis (nucleotide-sugar biosynthesis) in Salmonella paratyphi B (strain ATCC BAA-1250 / SPB7).
